One subsystem of iAM_Pk459, a genome-scale metabolic model of Plasmodium knowlesi strain H: 7 reactions and 6 genes.
The model file names no subsystems; reactions are grouped by the subsystem or pathway that their identifiers have in BiGG, VMH, KEGG or MetaCyc, so a group may be only a fragment of its pathway.

- 4-Methyl-2-oxopentanoate + CoA + NAD+ ⇌ CO2 + Isovaleryl-CoA + NADH in the mitochondria. 2-oxoisovalerate dehydrogenase (acylating; 4-methyl-2-oxopentaoate), mitochondrial (EC 1.2.1.25), encoded by PKNH_1029000 and PKNH_1451700 and PKNH_0839400 and PKNH_1413300.
- 3-Methyl-2-oxobutanoate + CoA + NAD+ ⇌ CO2 + Isobutyryl-CoA + NADH in the mitochondria. 2-oxoisovalerate dehydrogenase (acylating; 3-methyl-2-oxobutanoate), mitochondrial (EC 1.2.1.25), encoded by PKNH_1029000 and PKNH_1451700 and PKNH_0839400 and PKNH_1413300.
- (S)-3-Methyl-2-oxopentanoate + CoA + NAD+ ⇌ 2-Methylbutanoyl-CoA + CO2 + NADH in the mitochondria. 2-oxoisovalerate dehydrogenase (acylating; 3-methyl-2-oxopentanoate), mitochondrial (EC 1.2.1.25), encoded by PKNH_1029000 and PKNH_1451700 and PKNH_0839400 and PKNH_1413300.
- 2-Oxoglutarate + L-Valine ⇌ 3-Methyl-2-oxobutanoate + L-Glutamate in the cytosol. Valine transaminase (EC 2.6.1.42, 2.6.1.6), encoded by PKNH_1223400.
- 2-Oxoglutarate + L-Isoleucine ⇌ (S)-3-Methyl-2-oxopentanoate + L-Glutamate in the cytosol. Isoleucine transaminase (EC 2.6.1.42), encoded by PKNH_1223400.
- 2-Oxoglutarate + L-Leucine ⇌ 4-Methyl-2-oxopentanoate + L-Glutamate in the cytosol. Leucine transaminase (EC 2.6.1.42, 2.6.1.6, 2.6.1.67), encoded by PKNH_1223400.
- (S)-3-Hydroxyisobutyryl-CoA + H2O → 3-Hydroxy-2-methylpropanoate + CoA + H+ in the cytosol. 3-hydroxyisobutyryl-CoA hydrolase (EC 3.1.2.4), encoded by PKNH_1460100.

Subsystem: Valine, leucine, and isoleucine metabolism